Tyrosine metabolism in an organism that the file does not name
Subsystem of OptFlux repository model iCyn731, a genome-scale metabolic model of an organism that the file does not name. It holds 3 reactions and 3 genes.
The model file names no subsystems; reactions are grouped by the subsystem or pathway that their identifiers have in BiGG, VMH, KEGG or MetaCyc, so a group may be only a fragment of its pathway.

- NAD + 3,4-Dihydroxyphenylethyleneglycol ⇌ NADH + H+ + 3,4-Dihydroxymandelaldehyde in the cytosol. 3,4-Dihydroxyphenylethyleneglycol:NAD+ oxidoreductase (EC 1.1.1.1), encoded by Cyan7425_4050.
- Maleylpyruvate ⇌ 3-Fumarylpyruvate in the cytosol. 3-Maleylpyruvate cis-trans-isomerase (EC 5.2.1.2), encoded by Cyan7425_1904 or Cyan7425_1688.
- 4-Maleylacetoacetate ⇌ Fumarylacetoacetate in the cytosol. 4-Maleylacetoacetate cis-trans-isomerase (EC 5.2.1.2), encoded by Cyan7425_1904 or Cyan7425_1688.

Genes: Cyan7425_4050, Cyan7425_1904, Cyan7425_1688